One subsystem of OptFlux repository model iMA871, a genome-scale metabolic model of an organism that the file does not name: 5 reactions and 4 genes.

- 0.006 Eicosanoyl-[acp] + 0.013 Tetradecanoyl-[acp] + 0.008 Hexadecadienoyl-[acp]_C16H27OSR + 0.02 Hexadecenoyl-[acp]_C16H29OSR + 0.002 Pentadecanoyl-[acp]_C15H29OSR + 0.032 Octadecatrienoyl-[acp]_C18H29OSR + 0.024 Dodecanoyl-[acp] + 0.154 Hexadecanoyl-[acp] + 0.327 Octadecadienoyl-[acp]_C18H31OSR + 0.012 Tetradecenoyl-[acp]_C14H25OSR + Glycerol 3-phosphate + 0.026 Octadecanoyl-[acp] + 0.002 Heptadecanoyl-[acp]_C17H33OSR + 0.374 Octadecenoyl-[acp]_C18H33OSR => Acyl-carrier protein_HSR + Monoacylglycerol-3-Phosphate in the cytoplasm. Glycerol-3-phosphate O-acyltransferase (EC 2.3.1.15), encoded by g188006.
- H2O_H2O + Monoacylglycerol-3-Phosphate => Orthophosphate_H3O4P + Monoacylglycerol in the cytoplasm. phosphatidate phosphatase (EC 3.1.3.4), no gene assigned.
- 0.006 Eicosanoyl-[acp] + 0.013 Tetradecanoyl-[acp] + 0.008 Hexadecadienoyl-[acp]_C16H27OSR + 0.02 Hexadecenoyl-[acp]_C16H29OSR + 0.002 Pentadecanoyl-[acp]_C15H29OSR + 0.032 Octadecatrienoyl-[acp]_C18H29OSR + 0.024 Dodecanoyl-[acp] + 0.154 Hexadecanoyl-[acp] + 0.327 Octadecadienoyl-[acp]_C18H31OSR + 0.012 Tetradecenoyl-[acp]_C14H25OSR + 0.026 Octadecanoyl-[acp] + 0.002 Heptadecanoyl-[acp]_C17H33OSR + Monoacylglycerol-3-Phosphate + 0.374 Octadecenoyl-[acp]_C18H33OSR => Acyl-carrier protein_HSR + Diacylglycerol-3-Phosphate in the cytoplasm. Glycerol-3-phosphate O-acyltransferase (EC 2.3.1.51), encoded by g126602.
- H2O_H2O + Diacylglycerol-3-Phosphate => Orthophosphate_H3O4P + Diacylglycerol in the cytoplasm. phosphatidate phosphatase (EC 3.1.3.4), no gene assigned.
- 0.006 Eicosanoyl-[acp] + 0.013 Tetradecanoyl-[acp] + 0.008 Hexadecadienoyl-[acp]_C16H27OSR + 0.02 Hexadecenoyl-[acp]_C16H29OSR + 0.002 Pentadecanoyl-[acp]_C15H29OSR + 0.032 Octadecatrienoyl-[acp]_C18H29OSR + Diacylglycerol + 0.024 Dodecanoyl-[acp] + 0.154 Hexadecanoyl-[acp] + 0.327 Octadecadienoyl-[acp]_C18H31OSR + 0.012 Tetradecenoyl-[acp]_C14H25OSR + 0.026 Octadecanoyl-[acp] + 0.002 Heptadecanoyl-[acp]_C17H33OSR + 0.374 Octadecenoyl-[acp]_C18H33OSR => Acyl-carrier protein_HSR + Triacylglycerol in the cytoplasm. 1-acylglycerol-3-phosphate acyltransferase (EC 2.3.1.20), encoded by g186422 or g181869.

Subsystem: Glycerolipid biosynthesis